# SAE2

Organism: Saccharomyces cerevisiae S288C
Source: Gene Ontology annotations (SGD)

Activated targets (1):
- S000217771: target of nuclease activator activity, mutant phenotype, PMID 18042458; target of nuclease activator activity, direct assay, PMID 25231868; target of nuclease activator activity, direct assay, PMID 29321177; target of nuclease activator activity, direct assay, PMID 30819891

Regulator gene: S000003143, ssDNA endodeoxyribonuclease SAE2
